# 6alpha-Fluoro-17-hydroxypregn-4-ene-3,20-dione acetate
KEGG compound C15310

[Properties]
  Formula: C23H31FO4
  Exact mass: 390.2206
  Mol weight: 390.4882

[Cross-references]
  PubChem: 17396307
  ChEBI: 79812
  NIKKAJI: J66.985G
